Schematic of enhanced estrogen‐dependent KLK expression by androgens via AKT pathway
Androgens act synergistically to enhance estrogen‐induced upregulation of human tissue kallikreins 10, 11, and 14 in breast cancer cells via a membrane bound androgen receptor. Miltiadis Paliouras, et al. Mol Oncol. 2008 Apr;1(4):413-424. PMC5543830, F8

Text mining of the figure suggests these Homo sapiens genes: AKT2, IRF1, AKT3, AKT1
